MNXR118982: aclacinomycin methylesterase

Reaction: 15-demethoxy-epsilon-rhodomycinone (MNXM147366) + H(+) (MNXM1) + methanol (MNXM729799) = epsilon-rhodomycinone (MNXM6478) + H2O (WATER)
Mass and charge balanced.
Compounds:
- 15-demethoxy-epsilon-rhodomycinone (MNXM147366; metacycM:CPD-15787), C21H17O9, charge -1, SMILES CC[C@@]1(O)C[C@H](O)C2=C(C(O)=C3C(=O)C4=C(C(=O)C3=C2O)C(O)=CC=C4)[C@H]1C(=O)[O-]
- H(+) (MNXM1; mnx:PROTON), H, charge 1, SMILES [H+]
- methanol (MNXM729799; chebi:17790), CH4O, charge 0, SMILES [H]OC([H])([H])[H]
- epsilon-rhodomycinone (MNXM6478; chebi:75291), C22H20O9, charge 0, SMILES CC[C@@]1(O)C[C@H](O)C2=C(C(O)=C3C(=O)C4=C(C(=O)C3=C2O)C(O)=CC=C4)[C@H]1C(=O)OC
- H2O (WATER; mnx:WATER), H2O, charge 0, SMILES [H]O[H]
EC numbers: 3.1.1.95 (aclacinomycin methylesterase)

The same reaction in each source database:
- MetaCyc RXN-14865: epsilon-rhodomycinone + H2O => 15-demethoxy-epsilon-rhodomycinone + methanol + H+
- ModelSEED rxn43070: H2O + epsilon-Rhodomycinone = H+ + Methanol + 15-demethoxy-epsilon-rhodomycinone
